Source: MetaCyc pathway diagram

Processes:
1. (3S)-2,3-epoxy-2,3-dihydrosqualene => cycloartenol
   catalysed by: cycloartenol synthase; AsCS1; CAS1
2. SAM + cycloartenol => SAH + H+ + (24R)-24-methylcycloarta-25-en-3-β-ol
3. (24R)-24-methylcycloarta-25-en-3-β-ol => 4α, 14α-dimethyl ergosta-8,25(27)-dienol
4. 4α, 14α-dimethyl ergosta-8,25(27)-dienol => ergosta-8,25(27)-dienol
5. ergosta-8,25(27)-dienol => ergosta-7,25(27)-dienol
6. ergosta-7,25(27)-dienol + H+ + NADPH => NADP+ + ergost-7-enol
7. O2 + 2 a ferrocytochrome b5 + 2 H+ + ergost-7-enol => 2 H2O + ergosta-5,7-dienol + 2 a ferricytochrome b5
   catalysed by: sterol C-5 desaturase
8. NADP+ + ergosta-5,7-dienol => H+ + ergosterol + NADPH

The pathway described above is: ergosterol biosynthesis II

Identifier: PWY-7154
